Ufm1 (MGI:MGI:1915140)
GO-CAM causal activity model. Organism: Mus musculus.

Annotated activities:
- Ufm1 acts causally upstream of or within response to endoplasmic reticulum stress [sequence orthology: PMID 23152784]